(3R)-beta-phenylalanine-AMP + CoA = (3R)-3-amino-3-phenylpropanoyl-CoA + AMP + H(+)
Rhea reaction RHEA:89079

Participants:
- (3R)-beta-phenylalanine-AMP [(3R)-beta-phenylalanineadenylate]: CHEBI:746860; formula C19H23N6O8P, charge 0
- CoA [coenzyme A(4−)]: CHEBI:57287; formula C21H32N7O16P3S, charge -4; SMILES CC(C)(COP(=O)([O-])OP(=O)([O-])OC[C@H]1O[C@@H](n2cnc3c(N)ncnc32)[C@H](O)[C@@H]1OP(=O)([O-])[O-])[C@@H](O)C(=O)NCCC(=O)NCCS
- (3R)-3-amino-3-phenylpropanoyl-CoA [(3R)-3-ammonio-3-phenylpropanoyl-CoA(3−)]: CHEBI:79188; formula C30H42N8O17P3S, charge -3; SMILES CC(C)(COP(=O)([O-])OP(=O)([O-])OC[C@H]1O[C@@H](n2cnc3c(N)ncnc32)[C@H](O)[C@@H]1OP(=O)([O-])[O-])[C@@H](O)C(=O)NCCC(=O)NCCSC(=O)C[C@@H]([NH3+])c1ccccc1
- AMP [adenosine 5'-monophosphate(2−)]: CHEBI:456215; formula C10H12N5O7P, charge -2; SMILES Nc1ncnc2c1ncn2[C@@H]1O[C@H](COP(=O)([O-])[O-])[C@@H](O)[C@H]1O
- H(+) [hydron]: CHEBI:15378; formula H, charge 1; SMILES [H+]
Status: approved, chemically balanced.
Cross-references: MetaCyc RXN-25115; KEGG R13498
Comment: RHEA:89079 part of RHEA:86359

Literature: PMID:21334330, PMID:37897038
